Category: Actin filaments;Focal adhesion sites
Organism: Homo sapiens
Source: HPA subcellular, additional location

Members (3):
GAS7, GFRAL, ZNF185